Reaction: (1R,4S)-menthone (MNXM1107651) + H(+) (MNXM1) + NADPH (MNXM738702) = (-)-menthol (MNXM1346) + NADP(+) (MNXM5)
Mass and charge balanced.
Compounds:
- (1R,4S)-menthone (MNXM1107651; chebi:15410), C10H18O, charge 0, SMILES CC(C)[C@@H]1CC[C@@H](C)CC1=O
- H(+) (MNXM1; mnx:PROTON), H, charge 1, SMILES [H+]
- NADPH (MNXM738702; chebi:57783), C21H26N7O17P3, charge -4, SMILES NC(=O)C1=CN([C@@H]2O[C@H](COP(=O)([O-])OP(=O)([O-])OC[C@H]3O[C@@H](N4C=NC5=C4N=CN=C5N)[C@H](OP(=O)([O-])[O-])[C@@H]3O)[C@@H](O)[C@H]2O)C=CC1
- (-)-menthol (MNXM1346; chebi:15409), C10H20O, charge 0, SMILES CC(C)[C@@H]1CC[C@@H](C)C[C@H]1O
- NADP(+) (MNXM5; chebi:58349), C21H25N7O17P3, charge -3, SMILES NC(=O)C1=CC=C[N+]([C@@H]2O[C@H](COP(=O)([O-])OP(=O)([O-])OC[C@H]3O[C@@H](N4C=NC5=C4N=CN=C5N)[C@H](OP(=O)([O-])[O-])[C@@H]3O)[C@@H](O)[C@H]2O)=C1

The same reaction in each source database:
- KEGG: (-)-Menthol + NADP+ <=> (-)-Menthone + NADPH + H+
- MetaCyc: NADP+ + (-)-menthol <= H+ + (-)-menthone + NADPH
- Rhea: (-)-menthol + NADP(+) = (1R,4S)-menthone + NADPH + H(+)
- SABIO-RK: NADP+ + (-)-Menthol = H+ + NADPH + (-)-Menthone
- ModelSEED: NADP + L-Menthol = NADPH + H+ + l-Menthone

Names: (-)-menthol:NADP+ oxidoreductase; (-)-menthol dehydrogenase; R02177; monoterpenoid dehydrogenase
EC numbers: 1.1.1; 1.1.1.207 ((-)-menthol dehydrogenase)
Source identifiers: KEGG R02177, MetaCyc --MENTHOL-DEHYDROGENASE-RXN, Rhea 13917, SABIO-RK 2150, ModelSEED rxn01566
MetaNetX MNXR107350
